Chorismate biosynthesis in Agrobacterium sp. (strain CP4)

Class: Metabolic intermediate biosynthesis

Sub-pathway: chorismate from D-erythrose 4-phosphate and phosphoenolpyruvate
Step 6 of 7: 3-phosphoshikimate 1-carboxyvinyltransferase, gene aroA, UniProt Q9R4E4, EC 2.5.1.19
  3-phosphoshikimate + phosphoenolpyruvate => 5-O-(1-carboxyvinyl)-3-phosphoshikimate + phosphate [RHEA:21256] PMID:16916934
  Regulation: Is resistant to inhibition by glyphosate (glyphosate-tolerant) like other members of class II EPSPS, in contrast to class I EPSPS, which is glyphosate-sensitive (PubMed:16916934). Is much less sensitive to inhibition by the (R)-difluoromethyl and (R)-phosphonate analogs of the tetrahedral reaction intermediate than the representative class I EPSPS from E.coli (PubMed:17958399). Is highly activated in the presence of cations, such as NH4(+), Rb(+), and K(+) (PubMed:16916934).
  Location: Cytoplasm
  Function: Catalyzes the transfer of the enolpyruvyl moiety of phosphoenolpyruvate (PEP) to the 5-hydroxyl of shikimate-3-phosphate (S3P) to produce enolpyruvyl shikimate-3-phosphate and inorganic phosphate.
  Evidence for the pathway: curator inference
